4-O-beta-D-glucopyranosyl-D-gluconate (cpd32790) in ModelSEED biochemistry

formula C12H21O12, charge -1, mass 357.291; SMILES O=C([O-])[C@H](O)[C@@H](O)[C@H](O[C@@H]1O[C@H](CO)[C@@H](O)[C@H](O)[C@H]1O)[C@H](O)CO; InChIKey JYTUSYBCFIZPBE-ZNLUKOTNSA-M

Synonyms: 4-O-beta-D-glucosyl-D-gluconate; beta-D-glucopyranosyl-(1->4)-D-gluconate; beta-D-glucosyl-(1->4)-D-gluconate; cellobionate; cellobionic acid

MetaCyc CPD-16182; ChEBI 76825

Formed in:
- H2O + Cellobiose-1,5-lactone <=> H+ + 4-O-beta-D-glucopyranosyl-D-gluconate (rxn54643)
Consumed in:
- Phosphate + 4-O-beta-D-glucopyranosyl-D-gluconate <=> Glucose-1-phosphate + GLCN (rxn43135, EC 2.4.1.321)